Candidate Homo sapiens genes, from OCR of the figure and alias matching: WNT1, WNT2, WNT2B, WNT3, WNT3A, WNT4, WNT6, WNT7A, WNT7B, WNT8A, WNT8B, WNT9A, WNT9B, WNT10A, WNT10B, WNT11, WNT16, WNT5A, WNT5B, BMP1, PRCP, PGPEP1, FZD1, FZD10, FZD2, FZD3, FZD4, FZD5, FZD6, FZD7, FZD8, FZD9, RYK, LINC-ROR, ROR1, ROR2, ADAR, DVL1P1, ROCK1, ROCK2, MAPK8, MAPK9, MAPK10, JUN, JUNB, JUND, HSPG2, PLCE1, PLCZ1, PLCB1, PLCB2, PLCB3, PLCB4, PLCD1, PLCD3, PLCD4, PLCG1, PLCG2, NFATC1, NFATC2, NFATC3, NFATC4, NFAT5

Caption: Overview of the non-canonical pathway (β-catenin-independent pathway). (A) Activation of the WNT/PCP pathway happens when corresponsive WNT ligands bind to Fz receptors and co-receptors, ROR/RYK, in the plasma membrane. This leads to the recruitment of Dsh proteins that activate either ROCK or JNK, which are responsible for cytoskeletal remodelling or further activation of the JUN transcription factor of target genes. (B) WNT ligands bind to Fz receptors and ROR/RYK co-receptors to activate membrane-bound PLC, which allows the hydrolysis of PIP2 to IP3 and DAG. The release of IP3 triggers Ca2+ release into the cytoplasm, activating the protein calmodulin. This allows calcineurin expression to be enhanced, resulting in transcription factor NFAT binding to promoter regions and initiating transcription of target genes (indicated as black arrow), associated with ventral-cell fate determination. This figure is an illustration by Haddad et al. and has not been published elsewhere
Paper: Drug Repurposing: Exploring Potential Anti-Cancer Strategies by Targeting Cancer Signalling Pathways. Natalia Haddad, et al. Biology (Basel). 2024 Jun;13(6). PMC11200741, F2
Pathway figure: Non-canonical pathway (Beta-catenin-independent pathway)
